Pathway: S-adenosyl-L-methionine biosynthesis
Organism: Streptococcus suis (strain 05ZYH33)

Class: Amino-acid biosynthesis

Sub-pathway: S-adenosyl-L-methionine from L-methionine
Step 1 of 1: S-adenosylmethionine synthase, gene metK (SSU05_1621), UniProt A4VWU8, EC 2.5.1.6
  L-methionine + ATP + H2O = S-adenosyl-L-methionine + phosphate + diphosphate [RHEA:21080]
  Cofactors: Mg(2+), K(+)
  Location: Cytoplasm
  Function: Catalyzes the formation of S-adenosylmethionine (AdoMet) from methionine and ATP. The overall synthetic reaction is composed of two sequential steps, AdoMet formation and the subsequent tripolyphosphate hydrolysis which occurs prior to release of AdoMet from the enzyme.
  Evidence for the pathway: by sequence model
